Isopentenyldiphosphate (cpd00113) in ModelSEED biochemistry

formula C5H9O7P2, charge -3, mass 244.0; SMILES C=C(C)CCOP(=O)([O-])OP(=O)([O-])[O-]; InChIKey NUHSROFQTUXZQQ-UHFFFAOYSA-K

Synonyms: 3-methylbut-3-en-1-yl diphosphate; 3-methylbut-3-enyl diphosphate; 3-methylbut-3-enyl diphosphate trianion; 3-methylbut-3-enyl pyrophosphate; IPP; Isopentenyl diphosphate; delta(3)-isopentenyl-PP; delta3-Isopentenyl diphosphate

KEGG C00129; MetaCyc DELTA3-ISOPENTENYL-PP; ChEBI 128769; BiGG ipdp

Formed in:
- ATP + 5-diphosphomevalonate => ADP + Phosphate + CO2 + H+ + Isopentenyldiphosphate (rxn00829, EC 4.1.1.33)
- NADPH + H+ + 1-Hydroxy-2-methyl-2-butenyl 4-diphosphate => H2O + NADP + Isopentenyldiphosphate (rxn04113, EC 1.17.1.2)
- mql7 + Q <=> Isopentenyldiphosphate + Geranylgeranyl diphosphate + RING (rxn06289)
- NADH + H+ + 1-Hydroxy-2-methyl-2-butenyl 4-diphosphate => H2O + NAD + Isopentenyldiphosphate (rxn08756, EC 1.17.1.2)
- Isopentenyldiphosphate [inside] <=> Isopentenyldiphosphate [outside] (rxn13332)
- ATP + Isopentenyl phosphate <=> ADP + Isopentenyldiphosphate (rxn20839, EC 2.7.4.-, 2.7.4.26)
- PPi + Geranylgeranyl diphosphate => Isopentenyldiphosphate + DMAPP (rxn30110)
- PPi + (E)-geranyl phosphate => Isopentenyldiphosphate + DMAPP (rxn35574, EC 2.5.1.1)
Consumed in:
- Isopentenyldiphosphate <=> DMAPP (rxn00830, EC 5.3.3.2)
- Isopentenyldiphosphate + DMAPP => PPi + Geranyldiphosphate (rxn01213, EC 2.5.1.1)
- Isopentenyldiphosphate + DMAPP => PPi + Neryl diphosphate (rxn01214, EC 2.5.1.28)
- Isopentenyldiphosphate + Geranyldiphosphate => PPi + Farnesyldiphosphate (rxn01466, EC 2.5.1.10)
- Isopentenyldiphosphate + Farnesyldiphosphate => PPi + Geranylgeranyl diphosphate (rxn01486, EC 2.5.1.29)
- Isopentenyldiphosphate + Farnesyldiphosphate => PPi + trans,trans,cis-Geranylgeranyl diphosphate (rxn03843, EC 2.5.1.-)
- Isopentenyldiphosphate + Farnesylfarnesylgeraniol => PPi + all-trans-Heptaprenyl diphosphate + (-)-beta-Phellandrene (rxn03890, EC 2.5.1.11)
- Isopentenyldiphosphate + all-trans-Hexaprenyl diphosphate => PPi + all-trans-Heptaprenyl diphosphate (rxn03891, EC 2.5.1.-, 2.5.1.30)
- Isopentenyldiphosphate + pendp => PPi + all-trans-Hexaprenyl diphosphate (rxn03892, EC 2.5.1.-, 2.5.1.33)
- 7 Isopentenyldiphosphate + trans,trans,cis-Geranylgeranyl diphosphate => 7 PPi + Bactoprenyl diphosphate (rxn04308, EC 2.5.1.31)
- Isopentenyldiphosphate + Farnesylfarnesylgeraniol => PPi + Solanesyl diphosphate (rxn05028, EC 2.5.1.-, 2.5.1.84)
- Isopentenyldiphosphate + all trans Decaprenyl diphosphate => PPi + Bactoprenyl diphosphate (rxn05030, EC 2.5.1.-, 2.5.1.31)
- Isopentenyldiphosphate + Geranylgeranyl diphosphate => PPi + pendp (rxn05287, EC 2.5.1.81)
- Isopentenyldiphosphate + tRNA <=> PPi + tRNA containing 6-isopentenyladenosine (rxn05933, EC 2.5.1.8)
- Isopentenyldiphosphate + poly-cis-Polyprenyl diphosphate <=> PPi + Rubber (rxn06529, EC 2.5.1.20)
- H+ + Isopentenyldiphosphate + trans,trans,cis-Geranylgeranyl diphosphate <=> PPi + Dehydrodolichol diphosphate (rxn06932, EC 2.5.1.-)
- Isopentenyldiphosphate + Farnesylfarnesylgeraniol => PPi + all-trans-Heptaprenyl diphosphate (rxn06941, EC 2.5.1.11)
- 5 Isopentenyldiphosphate + Farnesyldiphosphate => 5 PPi + Farnesylfarnesylgeraniol (rxn09037, EC 2.5.1.90)
- 8 Isopentenyldiphosphate + Farnesyldiphosphate => 8 PPi + Bactoprenyl diphosphate (rxn09345, EC 2.5.1.31)
- Isopentenyldiphosphate + methyl-3-hydroxyl diphosphate <=> PPi + 3-hydroxy-geranyl diphsophate (rxn10498)
- Isopentenyldiphosphate + 3-hydroxy-farnesyl diphosphate <=> PPi + 3-hydroxy-geranylgeranyl diphosphate (rxn10523)
- Isopentenyldiphosphate + 3-hydroxy-geranyl diphsophate <=> PPi + 3-hydroxy-farnesyl diphosphate (rxn10538)
- NADH + H+ + Isopentenyldiphosphate + coenzyme ferredoxin 420-2 (oxidized) <=> NAD + DMAPP + coenzyme ferredoxin 420-2 (reduced) (rxn10564)
- NADPH + H+ + Isopentenyldiphosphate + coenzyme ferredoxin 420-2 (oxidized) <=> NADP + DMAPP + coenzyme ferredoxin 420-2 (reduced) (rxn10565)
- 7 Isopentenyldiphosphate + Farnesyldiphosphate => 7 PPi + all trans Decaprenyl diphosphate (rxn10785, EC 2.5.1.91)
- 4 Isopentenyldiphosphate + Farnesyldiphosphate <=> 4 PPi + trans-heptaprenyl diphosphate (rxn11242)
- Isopentenyldiphosphate + all-trans-Heptaprenyl diphosphate => PPi + Farnesylfarnesylgeraniol (rxn12008, EC 2.5.1.-)
- 3 Isopentenyldiphosphate + Farnesyldiphosphate => 3 PPi + all-trans-Hexaprenyl diphosphate (rxn13477, EC 2.5.1.83)
- Isopentenyldiphosphate + DMPP => PPi + Geranyldiphosphate (rxn13826)
- Isopentenyldiphosphate + ditrans,hexacis-Nonaprenyl diphosphate => PPi + all trans Decaprenyl diphosphate (rxn13957, EC 2.5.1.-, 2.5.1.31)
- Isopentenyldiphosphate + ditrans,pentacis-Octaprenyl diphosphate => PPi + ditrans,hexacis-Nonaprenyl diphosphate (rxn14011, EC 2.5.1.-, 2.5.1.31)
- Isopentenyldiphosphate + Solanesyl diphosphate => PPi + all trans Decaprenyl diphosphate (rxn14012, EC 2.5.1.-)
- Isopentenyldiphosphate + ditrans,tetracis-Heptaprenyl diphosphate => PPi + ditrans,pentacis-Octaprenyl diphosphate (rxn14040, EC 2.5.1.-, 2.5.1.31)
- Isopentenyldiphosphate + trans,trans,cis-Geranylgeranyl diphosphate => PPi + ditrans,dicis-Pentaprenyl diphosphate (rxn14061, EC 2.5.1.-, 2.5.1.31)
- Isopentenyldiphosphate + Geranyldiphosphate => PPi + (2Z,6E)-Farnesyl diphosphate (rxn14126, EC 2.5.1.68)
- Isopentenyldiphosphate + ditrans,dicis-Pentaprenyl diphosphate => PPi + ditrans,tricis-Hexaprenyl diphosphate (rxn14333, EC 2.5.1.-, 2.5.1.31)
- Isopentenyldiphosphate + ditrans,tricis-Hexaprenyl diphosphate => PPi + ditrans,tetracis-Heptaprenyl diphosphate (rxn14334, EC 2.5.1.-, 2.5.1.31)
- Isopentenyldiphosphate <=> PPi + H+ + Rubber (rxn15434, EC 2.5.1.20)
- Isopentenyldiphosphate + Farnesyldiphosphate <=> PPi + Dehydrodolichol diphosphate (rxn15542, EC 2.5.1.87)
- 7 Isopentenyldiphosphate + (2Z,6E)-Farnesyl diphosphate => 7 PPi + (2Z,6Z,10Z,14Z,18Z,22Z,26Z,30Z,34E)-Decaprenyl diphosphate (rxn16106, EC 2.5.1.86)
- 2 Isopentenyldiphosphate + Geranylgeranyl diphosphate => 2 PPi + all-trans-Hexaprenyl diphosphate (rxn16107, EC 2.5.1.82)
- 4 Isopentenyldiphosphate + Farnesyldiphosphate => 4 PPi + all-trans-Heptaprenyl diphosphate (rxn16108, EC 2.5.1.30)
- 7 Isopentenyldiphosphate + Geranyldiphosphate => 7 PPi + Solanesyl diphosphate (rxn16110, EC 2.5.1.84)
- 5 Isopentenyldiphosphate + Geranylgeranyl diphosphate => 5 PPi + Solanesyl diphosphate (rxn16111, EC 2.5.1.85)
- 2 Isopentenyldiphosphate + DMAPP => 2 PPi + (2Z,6Z)-Farnesyl diphosphate (rxn16477, EC 2.5.1.92)
- 7 Isopentenyldiphosphate + Geranylgeranyl diphosphate => 7 PPi + tritrans,heptacis-Undecaprenyl diphosphate (rxn16578, EC 2.5.1.89)
- H+ + Isopentenyldiphosphate + (2Z,6E)-Farnesyl diphosphate <=> PPi + trans,polycis-Polyprenyl diphosphate (rxn16579, EC 2.5.1.88)
- Isopentenyldiphosphate => PPi (rxn17638, EC 2.5.1.-, 2.5.1.20)
- H2O + Isopentenyldiphosphate + NAD-P-OR-NOP <=> H+ + 1-Hydroxy-2-methyl-2-butenyl 4-diphosphate + NADH-P-OR-NOP (rxn19954, EC 1.17.1.2)
- Isopentenyldiphosphate + (2Z,6Z,10E)-tetraprenyl diphosphate => PPi + (2Z,6Z,10Z,14E)-pentaprenyl diphosphate (rxn21316, EC 2.5.1.-)
- Isopentenyldiphosphate + (2Z,6Z,10Z,14E)-pentaprenyl diphosphate => PPi + (2Z,6Z,10Z,14Z,18E)-hexaprenyl diphosphate (rxn21317, EC 2.5.1.-)
- Isopentenyldiphosphate + (2Z,6Z,10Z,14Z,18E)-hexaprenyl diphosphate => PPi + (2Z,6Z,10Z,14Z,18Z,22E)-heptaprenyl diphosphate (rxn21318, EC 2.5.1.-)
- Isopentenyldiphosphate + (2Z,6Z,10Z,14Z,18Z,22E)-heptaprenyl diphosphate => PPi + (2Z,6Z,10Z,14Z,18Z,22Z,26E)-octaprenyl diphosphate (rxn21319, EC 2.5.1.-)
- 3 Isopentenyldiphosphate + Geranylgeranyl diphosphate => 3 PPi + all-trans-Heptaprenyl diphosphate (rxn21842, EC 2.5.1.-)
- 9 Isopentenyldiphosphate + (2Z,6E)-Farnesyl diphosphate => 9 PPi + (2Z,6Z,10Z,14Z,18Z,22Z,26Z,30Z,34Z,38Z,42E)-dodecaprenyl diphosphate (rxn21867, EC 2.5.1.88)
- 7 Isopentenyldiphosphate + trans,trans,cis-Geranylgeranyl diphosphate => 7 PPi + tritrans,heptacis-Undecaprenyl diphosphate (rxn21868, EC 2.5.1.89)
- Isopentenyldiphosphate + (2Z,6E)-Farnesyl diphosphate <=> PPi + Mono-trans-poly-cis-polyprenyl-PP (rxn22273, EC 2.5.1.88)
- Isopentenyldiphosphate + Farnesyldiphosphate <=> PPi + Di-trans-poly-cis-polyprenyl-PP (rxn22275, EC 2.5.1.87)
- Isopentenyldiphosphate + Neryl diphosphate => PPi + (2Z,6Z)-Farnesyl diphosphate (rxn22282, EC 2.5.1.92)
- 8 Isopentenyldiphosphate + Farnesyldiphosphate => 8 PPi + all-trans-undecaprenyl diphosphate (rxn25383, EC 2.5.1.-, 2.5.1.M1)
- 9 Isopentenyldiphosphate + Farnesyldiphosphate => 9 PPi + all-trans-dodecaprenyl diphosphate (rxn25384, EC 2.5.1.-)
- 10 Isopentenyldiphosphate + Farnesyldiphosphate => 10 PPi + all-trans-tridecaprenyl diphosphate (rxn25521, EC 2.5.1.-)
- 13 Isopentenyldiphosphate + Farnesyldiphosphate => 13 PPi + di-trans, poly-cis-polyprenyl diphosphate (C80) (rxn25952, EC 2.5.1.87)
- H2O + 2 H+ + Isopentenyldiphosphate + NAD-P-OR-NOP <=> NADH-P-OR-NOP + (E)-4-hydroxy-3-methylbut 2-en-1-yl diphosphate (rxn27475, EC 1.17.1.2)
- Isopentenyldiphosphate + DMAPP + H2 <=> PPi + 2 H+ + neryl diphosphate (rxn28184)
- Isopentenyldiphosphate + Geranylgeranyl diphosphate => PPi + Farnesyldiphosphate (rxn30111)
- Isopentenyldiphosphate + all-trans-Decaprenyl diphosphate => PPi + Bactoprenyl diphosphate (rxn30322)
- Isopentenyldiphosphate + (E,E,E,E,E,E,E,Z,Z) Decaprenyl diphosphate <=> PPi + H+ + Bactoprenyl diphosphate (rxn30323)
- Isopentenyldiphosphate + all-trans-Decaprenyl diphosphate => PPi + all-trans-undecaprenyl diphosphate (rxn30652)
- NAD + Isopentenyldiphosphate => NADH + 1-Hydroxy-2-methyl-2-butenyl 4-diphosphate (rxn30714)
- NADP + Isopentenyldiphosphate => NADPH + 1-Hydroxy-2-methyl-2-butenyl 4-diphosphate (rxn30715)
- Isopentenyldiphosphate + (E)-geranyl phosphate => PPi + Farnesyldiphosphate (rxn32442, EC 2.5.1.10)
- 2 Isopentenyldiphosphate => PPi + Geranyldiphosphate (rxn34022, EC 2.5.1.1)
- Isopentenyldiphosphate + Geranyldiphosphate <=> PPi + trans trans farnesyl dipho (rxn34023, EC 2.5.1.10)
- Isopentenyldiphosphate + trans trans farnesyl dipho <=> PPi + Geranylgeranyl diphosphate (rxn34024, EC 2.5.1.29)
- 7 Isopentenyldiphosphate + trans,trans,cis-Geranylgeranyl diphosphate <=> 7 PPi + Dehydrodolichol diphosphate (rxn35520)
- H2O + NADP + 2 H+ + Isopentenyldiphosphate <=> NADPH + (E)-4-hydroxy-3-methylbut 2-en-1-yl diphosphate (rxn38843, EC 1.17.1.2)
- H2O + NAD + 2 H+ + Isopentenyldiphosphate <=> NADH + (E)-4-hydroxy-3-methylbut 2-en-1-yl diphosphate (rxn38844, EC 1.17.1.2)
- Isopentenyldiphosphate + Solanesyl diphosphate => PPi + all-trans-Decaprenyl diphosphate (rxn38904, EC 2.5.1.-)
- H+ + 7 Isopentenyldiphosphate + Farnesyldiphosphate <=> 7 PPi + (E,E,E,E,E,E,E,Z,Z) Decaprenyl diphosphate (rxn39069)
- Isopentenyldiphosphate + poly-cis-Polyprenyl diphosphate <=> PPi + poly-cis-Polyprenyl diphosphate longer by one C5 unit (rxn39898)
- 7 Isopentenyldiphosphate + Farnesyldiphosphate => 7 PPi + all-trans-Decaprenyl diphosphate (rxn39932, EC 2.5.1.91)
- 2 Isopentenyldiphosphate + 3 DMAPP => 4 PPi + pendp (rxn41297)
- H2O + Isopentenyldiphosphate + 2 Oxidized-ferredoxins <=> 2 H+ + 1-Hydroxy-2-methyl-2-butenyl 4-diphosphate + 2 Reduced-ferredoxins (rxn41546, EC 1.17.7.4)
- Isopentenyldiphosphate + (2Z,6Z)-Farnesyl diphosphate <=> PPi + Mono-trans-poly-cis-polyprenyl-PP (rxn44509, EC 2.5.1.88)
- 3 Isopentenyldiphosphate + DMAPP => 3 PPi + (2Z,6Z,10Z)-tetraprenyl diphosphate (rxn44643, EC 2.5.1.142)
- Isopentenyldiphosphate + (cis-prenyl)n-diphosphate <=> PPi + (cis-prenyl)(n+1)-diphosphate (rxn49227)
- H2O + Isopentenyldiphosphate + 2 oxidized [2Fe-2S]-[ferredoxin] <=> 2 H+ + 1-Hydroxy-2-methyl-2-butenyl 4-diphosphate + 2 reduced [2Fe-2S]-[ferredoxin] (rxn49628)
- 9 Isopentenyldiphosphate + (2Z,6E)-Farnesyl diphosphate => 9 PPi + di-trans,nona-cis-dodecaprenyl diphosphate (rxn49798)
- 10 Isopentenyldiphosphate + (2Z,6E)-Farnesyl diphosphate => 10 PPi + di-trans,deca-cis-tridecaprenyl diphosphate (rxn49800)
- 11 Isopentenyldiphosphate + (2Z,6E)-Farnesyl diphosphate => 11 PPi + di-trans,undeca-cis-tetradecaprenyl diphosphate (rxn49801)
- 7 Isopentenyldiphosphate + geranylgeranyl diphosphate => 7 PPi + H+ + tritrans,heptacis-Undecaprenyl diphosphate (rxn49802)
- 6 Isopentenyldiphosphate + Farnesyldiphosphate => 6 PPi + Solanesyl diphosphate (rxn53879)
- 6 Isopentenyldiphosphate + pendp => 6 PPi + tetra-trans,hexa-cis-undecaprenyl diphosphate (rxn53883)
- Isopentenyldiphosphate + (2Z,6Z)-Farnesyl diphosphate => PPi + (2Z,6Z,10Z)-tetraprenyl diphosphate (rxn55719)
- 2 Isopentenyldiphosphate + Farnesyldiphosphate => 2 PPi + pendp (rxn56182)
- 3 Isopentenyldiphosphate + Geranyldiphosphate => 3 PPi + pendp (rxn56183)
- 4 Isopentenyldiphosphate + DMAPP => 4 PPi + pendp (rxn56184)
- H2O + Isopentenyldiphosphate => Phosphate + H+ + Isopentenyl phosphate (rxn56935)
- 6 Isopentenyldiphosphate + Farnesyldiphosphate => 6 PPi + ditrans,hexacis-Nonaprenyl diphosphate (rxn59731)
- 5 Isopentenyldiphosphate + Geranylgeranyl diphosphate <=> 5 PPi + tri-trans,penta-cis-nonaprenyl diphosphate (rxn60497)
- 6 Isopentenyldiphosphate + Geranylgeranyl diphosphate <=> 6 PPi + tri-trans,hexa-cis-decaprenyl diphosphate (rxn60650)
- Isopentenyldiphosphate + POLY-CIS-POLYPRENYL-DIPHOSPHATE <=> PPi + POLY-CIS-POLYPRENYL-DIPHOSPHATE (rxn60839)
- Isopentenyldiphosphate + Rubbers <=> PPi + Rubbers (rxn60840)